Compound: Geldanamycin
KEGG compound C11222

[Properties]
  Formula: C29H40N2O9
  Exact mass: 560.2734
  Mol weight: 560.63
  Sequence: 0 Ahb  1 Mte  2 Mxk  3 Mtd  4 Mtk  5 Mxd  6 Mad  7 Mtn
  Type: PK
  Organism: Streptomyces hygroscopicus
  Gene: 0-3 gdmA1 [UP:Q84G24]; 4-5 gdmA2 [UP:Q84G23]; 6-7 gdmA3 [UP:Q84G22]

[Classification]
  Compounds with biological roles > Antibiotics > Polyketides and nonribosomal peptides > Ansamycins
  Lipids > PK  Polyketides > PK05 Ansamycins and related polyketides

[Cross-references]
  CAS: 30562-34-6
  PubChem: 13401
  KNApSAcK: C00018795
  PDB-CCD: GDM[PDBj]
  NIKKAJI: J21.396I
